MNXR113509: UDP-N-acetyl-2-amino-2-deoxy-alpha-D-glucuronate:NAD+ 3-oxidoreductase

Reaction: NADH + UDP-2-acetamido-2-deoxy-alpha-D-ribo-hex-3-uluronate + H(+) = UDP-2-acetamido-2-deoxy-alpha-D-glucuronate + NAD(+)
Mass and charge balanced.
Compounds:
- NADH (MNXM10; chebi:57945), C21H27N7O14P2, charge -2, SMILES NC(=O)C1=CN([C@@H]2O[C@H](COP(=O)([O-])OP(=O)([O-])OC[C@H]3O[C@@H](N4C=NC5=C4N=CN=C5N)[C@H](O)[C@@H]3O)[C@@H](O)[C@H]2O)C=CC1
- UDP-2-acetamido-2-deoxy-alpha-D-ribo-hex-3-uluronate (MNXM1100299; chebi:62250), C17H20N3O18P2, charge -3, SMILES CC(=O)N[C@@H]1C(=O)[C@H](O)[C@@H](C(=O)[O-])O[C@@H]1OP(=O)([O-])OP(=O)([O-])OC[C@H]1O[C@@H](N2C=CC(=O)NC2=O)[C@H](O)[C@@H]1O
- H(+) (MNXM1; mnx:PROTON), H, charge 1, SMILES [H+]
- UDP-2-acetamido-2-deoxy-alpha-D-glucuronate (MNXM740283; chebi:65040), C17H22N3O18P2, charge -3, SMILES CC(=O)N[C@H]1[C@@H](OP(=O)([O-])OP(=O)([O-])OC[C@H]2O[C@@H](N3C=CC(=O)NC3=O)[C@H](O)[C@@H]2O)O[C@H](C(=O)[O-])[C@@H](O)[C@@H]1O
- NAD(+) (MNXM8; chebi:57540), C21H26N7O14P2, charge -1, SMILES NC(=O)C1=CC=C[N+]([C@@H]2O[C@H](COP(=O)([O-])OP(=O)([O-])OC[C@H]3O[C@@H](N4C=NC5=C4N=CN=C5N)[C@H](O)[C@@H]3O)[C@@H](O)[C@H]2O)=C1
EC numbers: 1.1.1.335 (UDP-N-acetyl-2-amino-2-deoxyglucuronate dehydrogenase)

The same reaction in each source database:
- KEGG R10140 (UDP-N-acetyl-2-amino-2-deoxy-alpha-D-glucuronate:NAD+ 3-oxidoreductase): UDP-N-acetyl-2-amino-2-deoxy-D-glucuronate + NAD+ <=> UDP-2-acetamido-2-deoxy-alpha-D-ribo-hex-3-uluronate + NADH + H+
- MetaCyc RXN-13585 (UDP-N-acetyl-2-amino-2-deoxy--D-glucuronate:NAD+ 3-oxidoreductase): UDP-N-acetyl-alpha-D-glucosaminouronate + NAD+ => UDP-2-acetamido-2-deoxy-alpha-D-ribo-hex-3-uluronate + NADH + H+
- Rhea 33579: UDP-2-acetamido-2-deoxy-alpha-D-glucuronate + NAD(+) = UDP-2-acetamido-2-deoxy-alpha-D-ribo-hex-3-uluronate + NADH + H(+)
- ModelSEED rxn40032 (UDP-N-acetyl-2-amino-2-deoxy-alpha-D-glucuronate:NAD+ 3-oxidoreductase; UDP-N-acetyl-2-amino-2-deoxy--D-glucuronate:NAD+ 3-oxidoreductase): NAD + UDP-N-acetyl-D-glucosaminouronate = NADH + H+ + UDP-2-acetamido-2-deoxy-alpha-D-ribo-hex-3-uluronate
